Baz1a: innate immunity interactions
Curated in InnateDB. Organism: Mus musculus.

Tet2 interacts with Baz1a (physical association). coimmunoprecipitation, dendritic cell, bone marrow, PMID 26287468